Regulon: LldR regulon
Organism: Jonesia denitrificans DSM 20603
Source: RegPrecise 3
Regulator type: Transcription factor
Size: 1 genes in 1 operons
Method: comparative genomics reconstruction; positions are relative to the first gene's start codon
Biological process: Lactate utilization
Effector: L-lactate
Regulator family: GntR/Others
Regulator locus tag: Jden_0453
Regulog: LldR - Micrococcineae

Regulated operons:
- lldR. Site: TGTGGCCTGACCACA at -52 (score 5.6). Genes: lldR (Jden_0453): Lactate-responsive regulator LldR in Actinobacteria, GntR family.
